fa6coa (cpd11441) in ModelSEED biochemistry

formula C37H63N7O17P3S, charge -3, mass 1002.0

Synonyms: Iso-C16:0 CoA  Isohexadecanoyl-CoA

Formed in:
- ATP + CoA + H+ + fa6 <=> PPi + AMP + fa6coa (rxn05250, EC 6.2.1.3)
- CoA + 2 H+ + 14-methyl-pentadecanoyl-ACP <=> fa6coa + ACP (rxn05456, EC 2.3.1.0)
Consumed in:
- 0.1 Palmitoyl-CoA + 0.03 strcoa + 0.03 Myristoyl-CoA + 0.01 1ag3p_BS + 0.07 fa11coa + 0.17 fa12coa + 0.01 fa1coa + 0.2 fa3coa + 0.34 fa4coa + 0.05 fa6coa <=> CoA + 0.01 1,2-diacyl-sn-glycerol 3-phosphate (rxn05254, EC 2.3.1.51)
- Glycerol-3-phosphate + 0.1 Palmitoyl-CoA + 0.03 strcoa + 0.03 Myristoyl-CoA + 0.07 fa11coa + 0.17 fa12coa + 0.01 fa1coa + 0.2 fa3coa + 0.34 fa4coa + 0.05 fa6coa <=> CoA + 0.84 H+ + 0.01 1ag3p_BS (rxn05269, EC 2.3.1.15)
- Glycerol-3-phosphate + fa6coa <=> CoA + 1-isohexadecanoyl-sn-glycerol 3-phosphate (rxn10210, EC 2.3.1.15)
- fa6coa + 1-isohexadecanoyl-sn-glycerol 3-phosphate <=> CoA + H+ + 1,2-diisohexadecanoyl-sn-glycerol 3-phosphate (rxn10219, EC 2.3.1.51)